PDZ-binding kinase
KEGG ortholog K08865
Symbol: PBK
EC: 2.7.12.2

Functional classification
KEGG Orthology (KO) > Brite Hierarchies > Protein families: metabolism > Protein kinases
Enzymes > 2. Transferases > 2.7  Transferring phosphorus-containing groups > 2.7.12  Dual-specificity kinases (those acting on Ser/Thr and Tyr residues) > 2.7.12.2  mitogen-activated protein kinase kinase
Protein kinases > Serine/threonine kinases: Other > TOPK family

Genes in model organisms
Homo sapiens (human): PBK
Mus musculus (house mouse): Pbk
Drosophila melanogaster (fruit fly): CG8173
Rattus norvegicus (rat): Pbk
Danio rerio (zebrafish): pbk

References
Abe Y et al. Cloning and expression of a novel MAPKK-like protein kinase, lymphokine-activated killer T-cell-originated protein kinase, specifically expressed in the testis and activated lymphoid cells. J Biol Chem 275:21525-31 (2000) PMID:10781613
